Transport, Outer Membrane Porin in Escherichia coli 55989 (part 2 of 2)
Subsystem of iEC55989_1330, a genome-scale metabolic model of Escherichia coli 55989. It holds 271 reactions and 6 genes.

135. L-glutamine transport via diffusion (extracellular to periplasm) (GLNtex)
   L-Glutamine [extracellular space] ⇌ L-Glutamine [periplasm]
   Genes: phoE [EC55989_0265] or ompF [EC55989_0978] or ompN [EC55989_1512] or ompC [EC55989_2470]

136. L-glutamate transport via diffusion (extracellular to periplasm) (GLUtex)
   L-Glutamate [extracellular space] ⇌ L-Glutamate [periplasm]
   Genes: phoE [EC55989_0265] or ompF [EC55989_0978] or ompN [EC55989_1512] or ompC [EC55989_2470]

137. Glyceraldehyde transport via diffusion (extracellular to periplasm) (GLYALDtex)
   D-Glyceraldehyde [extracellular space] ⇌ D-Glyceraldehyde [periplasm]
   Genes: phoE [EC55989_0265] or ompF [EC55989_0978] or ompN [EC55989_1512] or ompC [EC55989_2470]

138. Glycine betaine transport via diffusion (extracellular to periplasm) (GLYBtex)
   Glycine betaine [extracellular space] ⇌ Glycine betaine [periplasm]
   Genes: phoE [EC55989_0265] or ompF [EC55989_0978] or ompN [EC55989_1512] or ompC [EC55989_2470]

139. Glycerol-2-phosphate transport via diffusion (extracellular to periplasm) (GLYC2Ptex)
   Glycerol 2-phosphate [extracellular space] ⇌ Glycerol 2-phosphate [periplasm]
   Genes: ompC [EC55989_2470] or phoE [EC55989_0265] or ompF [EC55989_0978] or ompN [EC55989_1512]

140. Glycerol-3-phosphate transport via diffusion (extracellular to periplasm) (GLYC3Ptex)
   Glycerol 3-phosphate [extracellular space] ⇌ Glycerol 3-phosphate [periplasm]
   Genes: phoE [EC55989_0265] or ompF [EC55989_0978] or ompN [EC55989_1512] or ompC [EC55989_2470]

141. D-glycerate transport via diffusion (extracellular to periplasm) (GLYCAtex)
   (R)-Glycerate [extracellular space] ⇌ (R)-Glycerate [periplasm]
   Genes: phoE [EC55989_0265] or ompF [EC55989_0978] or ompN [EC55989_1512] or ompC [EC55989_2470]

142. Glycolate transport via diffusion (extracellular to periplasm) (GLYCLTtex)
   Glycolate [extracellular space] ⇌ Glycolate [periplasm]
   Genes: phoE [EC55989_0265] or ompF [EC55989_0978] or ompN [EC55989_1512] or ompC [EC55989_2470]

143. Guanosine transport via diffusion (extracellular to periplasm) (GSNtex)
   Guanosine [extracellular space] ⇌ Guanosine [periplasm]
   Genes: phoE [EC55989_0265] or ompF [EC55989_0978] or ompN [EC55989_1512] or ompC [EC55989_2470]

144. Glutathione (ox) transport via diffusion (extracellular to periplasm) (GTHOXtex)
   Oxidized glutathione [extracellular space] ⇌ Oxidized glutathione [periplasm]
   Genes: phoE [EC55989_0265] or ompF [EC55989_0978] or ompN [EC55989_1512] or ompC [EC55989_2470]

145. Glycerol transport via diffusion (extracellular to periplasm) (GLYCtex)
   Glycerol [extracellular space] ⇌ Glycerol [periplasm]
   Genes: phoE [EC55989_0265] or ompF [EC55989_0978] or ompN [EC55989_1512] or ompC [EC55989_2470]

146. Iron (II) transport via diffusion (extracellular to periplasm) (FE2tex)
   Fe2+ [extracellular space] ⇌ Fe2+ [periplasm]
   Genes: phoE [EC55989_0265] or ompF [EC55989_0978] or ompN [EC55989_1512] or ompC [EC55989_2470]

147. Glutathione transport via diffusion (extracellular to periplasm) (GTHRDtex)
   Reduced glutathione [extracellular space] ⇌ Reduced glutathione [periplasm]
   Genes: phoE [EC55989_0265] or ompF [EC55989_0978] or ompN [EC55989_1512] or ompC [EC55989_2470]

148. Glycine transport via diffusion (extracellular to periplasm) (GLYtex)
   Glycine [extracellular space] ⇌ Glycine [periplasm]
   Genes: phoE [EC55989_0265] or ompF [EC55989_0978] or ompN [EC55989_1512] or ompC [EC55989_2470]

149. GTP transport via diffusion (extracellular to periplasm) (GTPtex)
   GTP [extracellular space] ⇌ GTP [periplasm]
   Genes: phoE [EC55989_0265] or ompF [EC55989_0978] or ompN [EC55989_1512] or ompC [EC55989_2470]

150. GMP transport via diffusion (extracellular to periplasm) (GMPtex)
   GMP [extracellular space] ⇌ GMP [periplasm]
   Genes: ompN [EC55989_1512] or ompC [EC55989_2470] or phoE [EC55989_0265] or ompF [EC55989_0978]

151. Hydrogen peroxide transport via diffusion (external) (H2O2tex)
   Hydrogen peroxide [extracellular space] ⇌ Hydrogen peroxide [periplasm]
   Genes: phoE [EC55989_0265] or ompF [EC55989_0978] or ompN [EC55989_1512] or ompC [EC55989_2470]

152. H2O transport via diffusion (extracellular to periplasm) (H2Otex)
   H2O [extracellular space] ⇌ H2O [periplasm]
   Genes: ompA [EC55989_1006] or ompC [EC55989_2470] or phoE [EC55989_0265] or ompG [EC55989_1483] or ompN [EC55989_1512] or ompF [EC55989_0978] (can also be spontaneous)

153. Hydrogen transport via diffusion (extracellular to periplasm) (H2tex)
   Hydrogen [extracellular space] ⇌ Hydrogen [periplasm]
   Genes: phoE [EC55989_0265] or ompF [EC55989_0978] or ompN [EC55989_1512] or ompC [EC55989_2470]

154. H2s transport via diffusion (extracellular to periplasm) (H2Stex)
   Hydrogen sulfide [extracellular space] ⇌ Hydrogen sulfide [periplasm]
   Genes: phoE [EC55989_0265] or ompF [EC55989_0978] or ompN [EC55989_1512] or ompC [EC55989_2470]

155. Hexanoate transport via diffusion (extracellular to periplasm) (HXAtex)
   Hexanoate (n-C6:0) [extracellular space] ⇌ Hexanoate (n-C6:0) [periplasm]
   Genes: ompC [EC55989_2470] or phoE [EC55989_0265] or ompF [EC55989_0978] or ompN [EC55989_1512]

156. 3-hydroxycinnamic acid transport via diffusion (extracellular to periplasm) (HCINNMtex)
   3-hydroxycinnamic acid [extracellular space] ⇌ 3-hydroxycinnamic acid [periplasm]
   Genes: phoE [EC55989_0265] or ompF [EC55989_0978] or ompN [EC55989_1512] or ompC [EC55989_2470]

157. Hypoxanthine transport via diffusion (extracellular to periplasm) (HYXNtex)
   Hypoxanthine [extracellular space] ⇌ Hypoxanthine [periplasm]
   Genes: phoE [EC55989_0265] or ompF [EC55989_0978] or ompN [EC55989_1512] or ompC [EC55989_2470]

158. Proton transport via diffusion (extracellular to periplasm) (Htex)
   H+ [extracellular space] ⇌ H+ [periplasm]
   Genes: ompF [EC55989_0978] or ompN [EC55989_1512] or ompC [EC55989_2470] or phoE [EC55989_0265]

159. Mercury (Hg+2) transport via diffusion (extracellular to periplasm) (HG2tex)
   Mercury charged 2 [extracellular space] ⇌ Mercury charged 2 [periplasm]
   Genes: phoE [EC55989_0265] or ompF [EC55989_0978] or ompN [EC55989_1512] or ompC [EC55989_2470]

160. L-idonate transport via diffusion (extracellular to periplasm) (IDONtex)
   L-Idonate [extracellular space] ⇌ L-Idonate [periplasm]
   Genes: phoE [EC55989_0265] or ompF [EC55989_0978] or ompN [EC55989_1512] or ompC [EC55989_2470]

161. L-histidine transport via diffusion (extracellular to periplasm) (HIStex)
   L-Histidine [extracellular space] ⇌ L-Histidine [periplasm]
   Genes: phoE [EC55989_0265] or ompF [EC55989_0978] or ompN [EC55989_1512] or ompC [EC55989_2470]

162. L-homoserine transport via diffusion (extracellular to periplasm) (HOMtex)
   L-Homoserine [extracellular space] ⇌ L-Homoserine [periplasm]
   Genes: phoE [EC55989_0265] or ompF [EC55989_0978] or ompN [EC55989_1512] or ompC [EC55989_2470]

163. L-isoleucine transport via diffusion (extracellular to periplasm) (ILEtex)
   L-Isoleucine [extracellular space] ⇌ L-Isoleucine [periplasm]
   Genes: phoE [EC55989_0265] or ompF [EC55989_0978] or ompN [EC55989_1512] or ompC [EC55989_2470]

164. IMP transport via diffusion (extracellular to periplasm) (IMPtex)
   IMP [extracellular space] ⇌ IMP [periplasm]
   Genes: phoE [EC55989_0265] or ompF [EC55989_0978] or ompN [EC55989_1512] or ompC [EC55989_2470]

165. Indole transport via diffusion (extracellular to periplasm) (INDOLEtex)
   Indole [extracellular space] ⇌ Indole [periplasm]
   Genes: phoE [EC55989_0265] or ompF [EC55989_0978] or ompN [EC55989_1512] or ompC [EC55989_2470]

166. Inositol transport via diffusion (extracellular to periplasm) (INSTtex)
   Myo-Inositol [extracellular space] ⇌ Myo-Inositol [periplasm]
   Genes: phoE [EC55989_0265] or ompF [EC55989_0978] or ompN [EC55989_1512] or ompC [EC55989_2470]

167. 3-(3-hydroxyphenyl)propionate transport via diffusion (extracellular to periplasm) (HPPPNtex)
   3-(3-hydroxy-phenyl)propionate [extracellular space] ⇌ 3-(3-hydroxy-phenyl)propionate [periplasm]
   Genes: ompF [EC55989_0978] or ompN [EC55989_1512] or ompC [EC55989_2470] or phoE [EC55989_0265]

168. Isethionate transport via diffusion (extracellular to periplasm) (ISETACtex)
   Isethionic acid [extracellular space] ⇌ Isethionic acid [periplasm]
   Genes: phoE [EC55989_0265] or ompF [EC55989_0978] or ompN [EC55989_1512] or ompC [EC55989_2470]

169. L-leucine transport via diffusion (extracellular to periplasm) (LEUtex)
   L-Leucine [extracellular space] ⇌ L-Leucine [periplasm]
   Genes: phoE [EC55989_0265] or ompF [EC55989_0978] or ompN [EC55989_1512] or ompC [EC55989_2470]

170. Lipoate transport via diffusion (extracellular to periplasm) (LIPOtex)
   Lipoate [extracellular space] ⇌ Lipoate [periplasm]
   Genes: ompN [EC55989_1512] or ompC [EC55989_2470] or ompF [EC55989_0978] or phoE [EC55989_0265]

171. L-lysine transport via diffusion (extracellular to periplasm) (LYStex)
   L-Lysine [extracellular space] ⇌ L-Lysine [periplasm]
   Genes: phoE [EC55989_0265] or ompF [EC55989_0978] or ompN [EC55989_1512] or ompC [EC55989_2470]

172. L-Lyxose transport via diffusion (extracellular to periplasm) (LYXtex)
   L-Lyxose [extracellular space] ⇌ L-Lyxose [periplasm]
   Genes: phoE [EC55989_0265] or ompF [EC55989_0978] or ompN [EC55989_1512] or ompC [EC55989_2470]

173. D-Malate transport via diffusion (extracellular to periplasm) (MALDtex)
   D-Malate [extracellular space] ⇌ D-Malate [periplasm]
   Genes: ompC [EC55989_2470] or ompN [EC55989_1512] or phoE [EC55989_0265] or ompF [EC55989_0978]

174. Potassium transport via diffusion (extracellular to periplasm) (Ktex)
   Potassium [extracellular space] ⇌ Potassium [periplasm]
   Genes: phoE [EC55989_0265] or ompF [EC55989_0978] or ompN [EC55989_1512] or ompC [EC55989_2470]

175. Malate transport via diffusion (extracellular to periplasm) (MALtex)
   L-Malate [extracellular space] ⇌ L-Malate [periplasm]
   Genes: phoE [EC55989_0265] or ompF [EC55989_0978] or ompN [EC55989_1512] or ompC [EC55989_2470]

176. Mannose 6-phosphate transport via diffusion (extracellular to periplasm) (MAN6Ptex)
   D-Mannose 6-phosphate [extracellular space] ⇌ D-Mannose 6-phosphate [periplasm]
   Genes: phoE [EC55989_0265] or ompF [EC55989_0978] or ompN [EC55989_1512] or ompC [EC55989_2470]

177. D-mannose transport via diffusion (extracellular to periplasm) (MANtex)
   D-Mannose [extracellular space] ⇌ D-Mannose [periplasm]
   Genes: phoE [EC55989_0265] or ompF [EC55989_0978] or ompN [EC55989_1512] or ompC [EC55989_2470]

178. 2-O-alpha-mannosyl-D-glycerate transport via diffusion (extracellular to periplasm) (MANGLYCtex)
   2(alpha-D-Mannosyl)-D-glycerate [extracellular space] ⇌ 2(alpha-D-Mannosyl)-D-glycerate [periplasm]
   Genes: phoE [EC55989_0265] or ompF [EC55989_0978] or ompN [EC55989_1512] or ompC [EC55989_2470]

179. L-lactate transport via diffusion (extracellular to periplasm) (L_LACtex)
   L-Lactate [extracellular space] ⇌ L-Lactate [periplasm]
   Genes: ompF [EC55989_0978] or ompN [EC55989_1512] or ompC [EC55989_2470] or phoE [EC55989_0265]

180. Magnesium (Mg+2) transport via diffusion (extracellular to periplasm) (MG2tex)
   Magnesium [extracellular space] ⇌ Magnesium [periplasm]
   Genes: phoE [EC55989_0265] or ompF [EC55989_0978] or ompN [EC55989_1512] or ompC [EC55989_2470]

181. Minocycline transport via diffusion (extracellular to periplasm) (MINCYCtex)
   Minocycline [extracellular space] ⇌ Minocycline [periplasm]
   Genes: ompN [EC55989_1512] or ompC [EC55989_2470] or ompF [EC55989_0978] or phoE [EC55989_0265]

182. L-alanyl-D-glutamate transport via diffusion (extracellular to periplasm) (LALADGLUtex)
   L-alanine-D-glutamate [extracellular space] ⇌ L-alanine-D-glutamate [periplasm]
   Genes: ompC [EC55989_2470] or ompN [EC55989_1512] or phoE [EC55989_0265] or ompF [EC55989_0978]

183. L-alanyl-L-glutamate transport via diffusion (extracellular to periplasm) (LALALGLUtex)
   L-alanine-L-glutamate [extracellular space] ⇌ L-alanine-L-glutamate [periplasm]
   Genes: ompC [EC55989_2470] or ompN [EC55989_1512] or phoE [EC55989_0265] or ompF [EC55989_0978]

184. Melibiose transport via diffusion (extracellular to periplasm) (MELIBtex)
   Melibiose [extracellular space] ⇌ Melibiose [periplasm]
   Genes: phoE [EC55989_0265] or ompF [EC55989_0978] or ompN [EC55989_1512] or ompC [EC55989_2470]

185. Methanol transport via diffusion (extracellular to periplasm) (MEOHtex)
   Methanol [extracellular space] ⇌ Methanol [periplasm]
   Genes: ompN [EC55989_1512] or ompF [EC55989_0978] or ompC [EC55989_2470] or phoE [EC55989_0265]

186. D-methionine transport via diffusion (extracellular to periplasm) (METDtex)
   D-Methionine [extracellular space] ⇌ D-Methionine [periplasm]
   Genes: phoE [EC55989_0265] or ompF [EC55989_0978] or ompN [EC55989_1512] or ompC [EC55989_2470]

187. L-methionine S-oxide diffusion (extracellular) (METSOX1tex)
   L-Methionine Sulfoxide [extracellular space] ⇌ L-Methionine Sulfoxide [periplasm]
   Genes: phoE [EC55989_0265] or ompF [EC55989_0978] or ompN [EC55989_1512] or ompC [EC55989_2470]

188. L-methionine R-oxide diffusion (extracellular) (METSOX2tex)
   L-methionine-R-sulfoxide [extracellular space] ⇌ L-methionine-R-sulfoxide [periplasm]
   Genes: phoE [EC55989_0265] or ompF [EC55989_0978] or ompN [EC55989_1512] or ompC [EC55989_2470]

189. S-methyl-L-methionine transport via diffusion (extracellular to periplasm) (MMETtex)
   S-Methyl-L-methionine [extracellular space] ⇌ S-Methyl-L-methionine [periplasm]
   Genes: phoE [EC55989_0265] or ompF [EC55989_0978] or ompN [EC55989_1512] or ompC [EC55989_2470]

190. Mannitol transport via diffusion (extracellular to periplasm) (MNLtex)
   D-Mannitol [extracellular space] ⇌ D-Mannitol [periplasm]
   Genes: phoE [EC55989_0265] or ompF [EC55989_0978] or ompN [EC55989_1512] or ompC [EC55989_2470]

191. L-methionine transport via diffusion (extracellular to periplasm) (METtex)
   L-Methionine [extracellular space] ⇌ L-Methionine [periplasm]
   Genes: phoE [EC55989_0265] or ompF [EC55989_0978] or ompN [EC55989_1512] or ompC [EC55989_2470]

192. Manganese (Mn+2) transport via diffusion (extracellular to periplasm) (MNtex)
   Manganese [extracellular space] ⇌ Manganese [periplasm]
   Genes: phoE [EC55989_0265] or ompF [EC55989_0978] or ompN [EC55989_1512] or ompC [EC55989_2470]

193. Molybdate transport via diffusion (extracellular to periplasm) (MOBDtex)
   Molybdate [extracellular space] ⇌ Molybdate [periplasm]
   Genes: phoE [EC55989_0265] or ompF [EC55989_0978] or ompN [EC55989_1512] or ompC [EC55989_2470]

194. Methanesulfonate transport via diffusion (extracellular to periplasm) (MSO3tex)
   Methanesulfonate [extracellular space] ⇌ Methanesulfonate [periplasm]
   Genes: phoE [EC55989_0265] or ompF [EC55989_0978] or ompN [EC55989_1512] or ompC [EC55989_2470]

195. Lactose transport via diffusion (extracellular to periplasm) (LCTStex)
   Lactose [extracellular space] ⇌ Lactose [periplasm]
   Genes: phoE [EC55989_0265] or ompF [EC55989_0978] or ompN [EC55989_1512] or ompC [EC55989_2470]

196. Nitrious oxide transport via diffusion (extracellular to periplasm) (N2Otex)
   Nitrous oxide [extracellular space] ⇌ Nitrous oxide [periplasm]
   Genes: phoE [EC55989_0265] or ompF [EC55989_0978] or ompN [EC55989_1512] or ompC [EC55989_2470]

197. Nicotinic acid transport via diffusion (extracellular to periplasm) (NACtex)
   Nicotinate [extracellular space] ⇌ Nicotinate [periplasm]
   Genes: phoE [EC55989_0265] or ompF [EC55989_0978] or ompN [EC55989_1512] or ompC [EC55989_2470]

198. Sodium transport via diffusion (extracellular to periplasm) (NAtex)
   Sodium [extracellular space] ⇌ Sodium [periplasm]
   Genes: phoE [EC55989_0265] or ompF [EC55989_0978] or ompN [EC55989_1512] or ompC [EC55989_2470]

199. Ammonia transport via diffusion (extracellular to periplasm) (NH4tex)
   Ammonium [extracellular space] ⇌ Ammonium [periplasm]
   Genes: phoE [EC55989_0265] or ompF [EC55989_0978] or ompN [EC55989_1512] or ompC [EC55989_2470]

200. Nickel transport via diffusion (extracellular to periplasm) (NI2tex)
   Nickel [extracellular space] ⇌ Nickel [periplasm]
   Genes: phoE [EC55989_0265] or ompF [EC55989_0978] or ompN [EC55989_1512] or ompC [EC55989_2470]

201. Nitrate transport via diffusion (extracellular to periplasm) (NO3tex)
   Nitrate [extracellular space] ⇌ Nitrate [periplasm]
   Genes: ompN [EC55989_1512] or phoE [EC55989_0265] or ompF [EC55989_0978] or ompC [EC55989_2470]

202. Nitric oxide transport via diffusion (extracellular to periplasm) (NOtex)
   Nitric oxide [extracellular space] ⇌ Nitric oxide [periplasm]
   Genes: phoE [EC55989_0265] or ompF [EC55989_0978] or ompN [EC55989_1512] or ompC [EC55989_2470]

203. NMN transport via diffusion (extracellular to periplasm) (NMNtex)
   NMN [extracellular space] ⇌ NMN [periplasm]
   Genes: phoE [EC55989_0265] or ompF [EC55989_0978] or ompN [EC55989_1512] or ompC [EC55989_2470]

204. Nitrite transport via diffusion (extracellular to periplasm) (NO2tex)
   Nitrite [extracellular space] ⇌ Nitrite [periplasm]
   Genes: phoE [EC55989_0265] or ompF [EC55989_0978] or ompN [EC55989_1512] or ompC [EC55989_2470]

205. Phenethylacetaldehyde transport via diffusion (extracellular to periplasm) (PACALDtex)
   Phenylacetaldehyde [extracellular space] ⇌ Phenylacetaldehyde [periplasm]
   Genes: phoE [EC55989_0265] or ompF [EC55989_0978] or ompN [EC55989_1512] or ompC [EC55989_2470]

206. Superoxide anion transport via diffusion (extracellular to periplasm) (O2Stex)
   Superoxide anion [extracellular space] ⇌ Superoxide anion [periplasm]
   Genes: ompN [EC55989_1512] or ompC [EC55989_2470] or phoE [EC55989_0265] or ompF [EC55989_0978]

207. Oxygen transport via diffusion (extracellular to periplasm) (O2tex)
   O2 [extracellular space] ⇌ O2 [periplasm]
   Genes: phoE [EC55989_0265] or ompF [EC55989_0978] or ompN [EC55989_1512] or ompC [EC55989_2470]

208. Phenethylamine transport via diffusion (extracellular to periplasm) (PEAMNtex)
   Phenethylamine [extracellular space] ⇌ Phenethylamine [periplasm]
   Genes: phoE [EC55989_0265] or ompF [EC55989_0978] or ompN [EC55989_1512] or ompC [EC55989_2470]

209. Octanoate transport via diffusion (extracellular to periplasm) (OCTAtex)
   Octanoate (n-C8:0) [extracellular space] ⇌ Octanoate (n-C8:0) [periplasm]
   Genes: phoE [EC55989_0265] or ompF [EC55989_0978] or ompN [EC55989_1512] or ompC [EC55989_2470]

210. L-phenylalanine transport via diffusion (extracellular to periplasm) (PHEtex)
   L-Phenylalanine [extracellular space] ⇌ L-Phenylalanine [periplasm]
   Genes: phoE [EC55989_0265] or ompF [EC55989_0978] or ompN [EC55989_1512] or ompC [EC55989_2470]

211. Phosphate transport via diffusion (extracellular to periplasm) (PItex)
   Phosphate [extracellular space] ⇌ Phosphate [periplasm]
   Genes: phoE [EC55989_0265] or ompF [EC55989_0978] or ompN [EC55989_1512] or ompC [EC55989_2470]

212. 3-phenylpropionate transport via diffusion (extracellular to periplasm) (PPPNtex)
   Phenylpropanoate [extracellular space] ⇌ Phenylpropanoate [periplasm]
   Genes: phoE [EC55989_0265] or ompF [EC55989_0978] or ompN [EC55989_1512] or ompC [EC55989_2470]

213. Phosphonate transport via diffusion (extracellular to periplasm) (PPTtex)
   Phosphonate [extracellular space] ⇌ Phosphonate [periplasm]
   Genes: phoE [EC55989_0265] or ompF [EC55989_0978] or ompN [EC55989_1512] or ompC [EC55989_2470]

214. Pantothenate transport via diffusion (extracellular to periplasm) (PNTOtex)
   (R)-Pantothenate [extracellular space] ⇌ (R)-Pantothenate [periplasm]
   Genes: phoE [EC55989_0265] or ompF [EC55989_0978] or ompN [EC55989_1512] or ompC [EC55989_2470]

215. Propanal transport via diffusion (extracellular to periplasm) (PPALtex)
   Propanal [extracellular space] ⇌ Propanal [periplasm]
   Genes: phoE [EC55989_0265] or ompF [EC55989_0978] or ompN [EC55989_1512] or ompC [EC55989_2470]

216. L-Prolinylglycine transport via diffusion (extracellular to periplasm) (PROGLYtex)
   L-Prolinylglycine [extracellular space] ⇌ L-Prolinylglycine [periplasm]
   Genes: phoE [EC55989_0265] or ompF [EC55989_0978] or ompN [EC55989_1512] or ompC [EC55989_2470]

217. Propionate transport via diffusion (PPAtex)
   Propionate (n-C3:0) [extracellular space] ⇌ Propionate (n-C3:0) [periplasm]
   Genes: ompN [EC55989_1512] or ompF [EC55989_0978] or ompC [EC55989_2470] or phoE [EC55989_0265]

218. L-proline transport via diffusion (extracellular to periplasm) (PROtex)
   L-Proline [extracellular space] ⇌ L-Proline [periplasm]
   Genes: ompN [EC55989_1512] or ompC [EC55989_2470] or phoE [EC55989_0265] or ompF [EC55989_0978]

219. Psicoselysine transporter via diffusion (extracellular) (PSCLYStex)
   Psicoselysine [extracellular space] ⇌ Psicoselysine [periplasm]
   Genes: ompC [EC55989_2470] or ompN [EC55989_1512] or phoE [EC55989_0265] or ompF [EC55989_0978]

220. Phospho-L-serine transport via diffusion (extracellular to periplasm) (PSERtex)
   O-Phospho-L-serine [extracellular space] ⇌ O-Phospho-L-serine [periplasm]
   Genes: phoE [EC55989_0265] or ompF [EC55989_0978] or ompN [EC55989_1512] or ompC [EC55989_2470]

221. Putrescine transport via diffusion (extracellular to periplasm) (PTRCtex)
   Putrescine [extracellular space] ⇌ Putrescine [periplasm]
   Genes: phoE [EC55989_0265] or ompF [EC55989_0978] or ompN [EC55989_1512] or ompC [EC55989_2470]

222. Pyridoxamine transport via diffusion (extracellular) (PYDAMtex)
   Pyridoxamine [extracellular space] ⇌ Pyridoxamine [periplasm]
   Genes: ompC [EC55989_2470] or ompF [EC55989_0978] or ompN [EC55989_1512] or phoE [EC55989_0265]

223. Ornithine transport via diffusion (extracellular to periplasm) (ORNtex)
   Ornithine [extracellular space] ⇌ Ornithine [periplasm]
   Genes: phoE [EC55989_0265] or ompF [EC55989_0978] or ompN [EC55989_1512] or ompC [EC55989_2470]

224. Orotate transport via diffusion (extracellular to periplasm) (OROTtex)
   Orotate [extracellular space] ⇌ Orotate [periplasm]
   Genes: ompC [EC55989_2470] or ompN [EC55989_1512] or ompF [EC55989_0978] or phoE [EC55989_0265]

225. Pyridoxine transport via diffusion (extracellular) (PYDXNtex)
   Pyridoxine [extracellular space] ⇌ Pyridoxine [periplasm]
   Genes: ompC [EC55989_2470] or ompF [EC55989_0978] or ompN [EC55989_1512] or phoE [EC55989_0265]

226. Selenite transport via diffusion (extracellular to periplasm) (SLNTtex)
   Selenite [extracellular space] ⇌ Selenite [periplasm]
   Genes: ompN [EC55989_1512] or ompF [EC55989_0978] or ompC [EC55989_2470] or phoE [EC55989_0265]

227. SO2 transport via diffusion (extracellular to periplasm) (SO2tex)
   Sulfur dioxide [extracellular space] ⇌ Sulfur dioxide [periplasm]
   Genes: phoE [EC55989_0265] or ompF [EC55989_0978] or ompN [EC55989_1512] or ompC [EC55989_2470]

228. Pyridoxal transport via diffusion (extracellular) (PYDXtex)
   Pyridoxal [extracellular space] ⇌ Pyridoxal [periplasm]
   Genes: ompC [EC55989_2470] or ompF [EC55989_0978] or ompN [EC55989_1512] or phoE [EC55989_0265]

229. Sulfite transport via diffusion (extracellular to periplasm) (SO3tex)
   Sulfite [extracellular space] ⇌ Sulfite [periplasm]
   Genes: phoE [EC55989_0265] or ompF [EC55989_0978] or ompN [EC55989_1512] or ompC [EC55989_2470]

230. Sulfate transport via diffusion (extracellular to periplasm) (SO4tex)
   Sulfate [extracellular space] ⇌ Sulfate [periplasm]
   Genes: phoE [EC55989_0265] or ompF [EC55989_0978] or ompN [EC55989_1512] or ompC [EC55989_2470]

231. Pyruvate transport via diffusion (extracellular to periplasm) (PYRtex)
   Pyruvate [extracellular space] ⇌ Pyruvate [periplasm]
   Genes: phoE [EC55989_0265] or ompF [EC55989_0978] or ompN [EC55989_1512] or ompC [EC55989_2470]

232. Spermidine transport via diffusion (extracellular to periplasm) (SPMDtex)
   Spermidine [extracellular space] ⇌ Spermidine [periplasm]
   Genes: phoE [EC55989_0265] or ompF [EC55989_0978] or ompN [EC55989_1512] or ompC [EC55989_2470]

233. Quinate transport via diffusion (extracellular to periplasm) (QUIN2tex)
   Quinate [extracellular space] ⇌ Quinate [periplasm]
   Genes: ompC [EC55989_2470] or ompN [EC55989_1512] or phoE [EC55989_0265] or ompF [EC55989_0978]

234. Taurine transport via diffusion (extracellular to periplasm) (TAURtex)
   Taurine [extracellular space] ⇌ Taurine [periplasm]
   Genes: phoE [EC55989_0265] or ompF [EC55989_0978] or ompN [EC55989_1512] or ompC [EC55989_2470]

235. Thiocyanate transport via diffusion (extracellular to periplasm) (TCYNTtex)
   Thiocyanate [extracellular space] ⇌ Thiocyanate [periplasm]
   Genes: phoE [EC55989_0265] or ompF [EC55989_0978] or ompN [EC55989_1512] or ompC [EC55989_2470]

236. Succinate transport via diffusion (extracellular to periplasm) (SUCCtex)
   Succinate [extracellular space] ⇌ Succinate [periplasm]
   Genes: phoE [EC55989_0265] or ompF [EC55989_0978] or ompN [EC55989_1512] or ompC [EC55989_2470]

237. Sucrose transport transport via diffusion (extracellular to periplasm) (SUCRtex)
   Sucrose [extracellular space] ⇌ Sucrose [periplasm]
   Genes: phoE [EC55989_0265] or ompF [EC55989_0978] or ompN [EC55989_1512] or ompC [EC55989_2470]

238. Sulfoaceate transport via diffusion (extracellular to periplasm) (SULFACtex)
   Sulfoacetate [extracellular space] ⇌ Sulfoacetate [periplasm]
   Genes: ompN [EC55989_1512] or ompC [EC55989_2470] or phoE [EC55989_0265] or ompF [EC55989_0978]

239. Thymidine transport via diffusion (extracellular to periplasm) (THMDtex)
   Thymidine [extracellular space] ⇌ Thymidine [periplasm]
   Genes: phoE [EC55989_0265] or ompF [EC55989_0978] or ompN [EC55989_1512] or ompC [EC55989_2470]

240. Thiamine transport via diffusion (extracellular to periplasm) (THMtex)
   Thiamin [extracellular space] ⇌ Thiamin [periplasm]
   Genes: phoE [EC55989_0265] or ompF [EC55989_0978] or ompN [EC55989_1512] or ompC [EC55989_2470]

241. D-tartrate transport via diffusion (extracellular to periplasm) (TARTRDtex)
   D-tartrate [extracellular space] ⇌ D-tartrate [periplasm]
   Genes: ompN [EC55989_1512] or ompC [EC55989_2470] or phoE [EC55989_0265] or ompF [EC55989_0978]

242. Tartrate transport via diffusion (extracellular to periplasm) (TARTRtex)
   L-tartrate [extracellular space] ⇌ L-tartrate [periplasm]
   Genes: phoE [EC55989_0265] or ompF [EC55989_0978] or ompN [EC55989_1512] or ompC [EC55989_2470]

243. Phospho-L-threonine transport via diffusion (extracellular to periplasm) (THRPtex)
   L-Threonine O-3-phosphate [extracellular space] ⇌ L-Threonine O-3-phosphate [periplasm]
   Genes: phoE [EC55989_0265] or ompF [EC55989_0978] or ompN [EC55989_1512] or ompC [EC55989_2470]

244. L-threonine transport via diffusion (extracellular to periplasm) (THRtex)
   L-Threonine [extracellular space] ⇌ L-Threonine [periplasm]
   Genes: phoE [EC55989_0265] or ompF [EC55989_0978] or ompN [EC55989_1512] or ompC [EC55989_2470]

245. Thymine transport via diffusion (extracellular to periplasm) (THYMtex)
   Thymine [extracellular space] ⇌ Thymine [periplasm]
   Genes: ompF [EC55989_0978] or ompN [EC55989_1512] or ompC [EC55989_2470] or phoE [EC55989_0265]

246. Trehalose transport via diffusion (extracellular to periplasm) (TREtex)
   Trehalose [extracellular space] ⇌ Trehalose [periplasm]
   Genes: phoE [EC55989_0265] or ompF [EC55989_0978] or ompN [EC55989_1512] or ompC [EC55989_2470]

247. Trimethylamine N-oxide transport via diffusion (extracellular to periplasm) (TMAOtex)
   Trimethylamine N-oxide [extracellular space] ⇌ Trimethylamine N-oxide [periplasm]
   Genes: phoE [EC55989_0265] or ompF [EC55989_0978] or ompN [EC55989_1512] or ompC [EC55989_2470]

248. Trimethylamine transport via diffusion (extracellular to periplasm) (TMAtex)
   Trimethylamine [extracellular space] ⇌ Trimethylamine [periplasm]
   Genes: phoE [EC55989_0265] or ompF [EC55989_0978] or ompN [EC55989_1512] or ompC [EC55989_2470]

249. L-tryptophan transport via diffusion (extracellular to periplasm) (TRPtex)
   L-Tryptophan [extracellular space] ⇌ L-Tryptophan [periplasm]
   Genes: phoE [EC55989_0265] or ompF [EC55989_0978] or ompN [EC55989_1512] or ompC [EC55989_2470]

250. Thiosulfate transport via diffusion (extracellular to periplasm) (TSULtex)
   Thiosulfate [extracellular space] ⇌ Thiosulfate [periplasm]
   Genes: phoE [EC55989_0265] or ompF [EC55989_0978] or ompN [EC55989_1512] or ompC [EC55989_2470]

251. Tetracycline transport via diffusion (extracellular to periplasm) (TTRCYCtex)
   Tetracycline [extracellular space] ⇌ Tetracycline [periplasm]
   Genes: ompN [EC55989_1512] or ompC [EC55989_2470] or ompF [EC55989_0978] or phoE [EC55989_0265]

252. Tungstate transport via diffusion (extracellular to periplasm) (TUNGStex)
   Tungstate [extracellular space] ⇌ Tungstate [periplasm]
   Genes: ompC [EC55989_2470] or ompN [EC55989_1512] or phoE [EC55989_0265] or ompF [EC55989_0978]

253. Tyramine transport via diffusion (extracellular to periplasm) (TYMtex)
   Tyramine [extracellular space] ⇌ Tyramine [periplasm]
   Genes: phoE [EC55989_0265] or ompF [EC55989_0978] or ompN [EC55989_1512] or ompC [EC55989_2470]

254. Xanthine transport via diffusion (extracellular to periplasm) (XANtex)
   Xanthine [extracellular space] ⇌ Xanthine [periplasm]
   Genes: phoE [EC55989_0265] or ompF [EC55989_0978] or ompN [EC55989_1512] or ompC [EC55989_2470]

255. Phopho-L-tyrosine transport via diffusion (extracellular to periplasm) (TYRPtex)
   Phosphotyrosine [extracellular space] ⇌ Phosphotyrosine [periplasm]
   Genes: ompC [EC55989_2470] or phoE [EC55989_0265] or ompF [EC55989_0978] or ompN [EC55989_1512]

256. XMP transport via diffusion (extracellular to periplasm) (XMPtex)
   Xanthosine 5'-phosphate [extracellular space] ⇌ Xanthosine 5'-phosphate [periplasm]
   Genes: phoE [EC55989_0265] or ompF [EC55989_0978] or ompN [EC55989_1512] or ompC [EC55989_2470]

257. Xanthosine transport via diffusion (extracellular to periplasm) (XTSNtex)
   Xanthosine [extracellular space] ⇌ Xanthosine [periplasm]
   Genes: phoE [EC55989_0265] or ompF [EC55989_0978] or ompN [EC55989_1512] or ompC [EC55989_2470]

258. L-tyrosine transport via diffusion (extracellular to periplasm) (TYRtex)
   L-Tyrosine [extracellular space] ⇌ L-Tyrosine [periplasm]
   Genes: phoE [EC55989_0265] or ompF [EC55989_0978] or ompN [EC55989_1512] or ompC [EC55989_2470]

259. UDP-N-acetyl-D-galactosamine transport via diffusion (extracellular to periplasm) (UDPACGALtex)
   UDP-N-acetyl-D-galactosamine [extracellular space] ⇌ UDP-N-acetyl-D-galactosamine [periplasm]
   Genes: phoE [EC55989_0265] or ompF [EC55989_0978] or ompN [EC55989_1512] or ompC [EC55989_2470]

260. L-xylulose transport via diffusion (extracellular to periplasm) (XYLUtex)
   L-Xylulose [extracellular space] ⇌ L-Xylulose [periplasm]
   Genes: phoE [EC55989_0265] or ompF [EC55989_0978] or ompN [EC55989_1512] or ompC [EC55989_2470]

261. UDP-N-acetyl-D-glucosamine transport via diffusion (extracellular to periplasm) (UACGAMtex)
   UDP-N-acetyl-D-glucosamine [extracellular space] ⇌ UDP-N-acetyl-D-glucosamine [periplasm]
   Genes: phoE [EC55989_0265] or ompF [EC55989_0978] or ompN [EC55989_1512] or ompC [EC55989_2470]

262. D-xylose transport via diffusion (extracellular to periplasm) (XYLtex)
   D-Xylose [extracellular space] ⇌ D-Xylose [periplasm]
   Genes: phoE [EC55989_0265] or ompF [EC55989_0978] or ompN [EC55989_1512] or ompC [EC55989_2470]

263. Zinc (Zn+2) transport via diffusion (extracellular to periplasm) (Zn2tex)
   Zinc [extracellular space] ⇌ Zinc [periplasm]
   Genes: phoE [EC55989_0265] or ompF [EC55989_0978] or ompN [EC55989_1512] or ompC [EC55989_2470]

264. UDPgalactose transport via diffusion (extracellular to periplasm) (UDPGALtex)
   UDPgalactose [extracellular space] ⇌ UDPgalactose [periplasm]
   Genes: phoE [EC55989_0265] or ompF [EC55989_0978] or ompN [EC55989_1512] or ompC [EC55989_2470]

265. UDP-D-glucuronate transport via diffusion (extracellular to periplasm) (UDPGLCURtex)
   UDP-D-glucuronate [extracellular space] ⇌ UDP-D-glucuronate [periplasm]
   Genes: phoE [EC55989_0265] or ompF [EC55989_0978] or ompN [EC55989_1512] or ompC [EC55989_2470]

266. UDPglucose transport via diffusion (extracellular to periplasm) (UDPGtex)
   UDPglucose [extracellular space] ⇌ UDPglucose [periplasm]
   Genes: phoE [EC55989_0265] or ompF [EC55989_0978] or ompN [EC55989_1512] or ompC [EC55989_2470]

267. UMP transport via diffusion (extracellular to periplasm) (UMPtex)
   UMP [extracellular space] ⇌ UMP [periplasm]
   Genes: ompF [EC55989_0978] or ompN [EC55989_1512] or ompC [EC55989_2470] or phoE [EC55989_0265]

268. Uracil transport via diffusion (extracellular to periplasm) (URAtex)
   Uracil [extracellular space] ⇌ Uracil [periplasm]
   Genes: phoE [EC55989_0265] or ompF [EC55989_0978] or ompN [EC55989_1512] or ompC [EC55989_2470]

269. Urea transport via diffusion (extracellular to periplasm) (UREAtex)
   Urea [extracellular space] ⇌ Urea [periplasm]
   Genes: phoE [EC55989_0265] or ompF [EC55989_0978] or ompN [EC55989_1512] or ompC [EC55989_2470]

270. L-valine transport via diffusion (extracellular to periplasm) (VALtex)
   L-Valine [extracellular space] ⇌ L-Valine [periplasm]
   Genes: phoE [EC55989_0265] or ompF [EC55989_0978] or ompN [EC55989_1512] or ompC [EC55989_2470]

271. D-arabinose transport via diffusion (extracellular to periplasm) (DARBtex)
   D Arabinose [extracellular space] ⇌ D Arabinose [periplasm]
   Genes: phoE [EC55989_0265] or ompF [EC55989_0978] or ompN [EC55989_1512] or ompC [EC55989_2470]